Predicted human protein complexes, hu.MAP 2.0, confidence level 5 of 5 (1 is the highest)

Complex 01625: CLEC11A, FAM83B, TNIP1, VPS52, IKBIP, MSR1, PAWR
Complex 01629: RWDD2B, MYH11, DCAF5, MPP1
Complex 01632: COLEC12, RNF220, ZC4H2
Complex 01636: NUDT13, FKBP2, TRPC5, HKDC1, AASS, HK1, HK3, HK2
Complex 01639: RAB11FIP3, RAB11FIP4, SPECC1, TNIP2
Complex 01643: DEPDC1, PDGFRA, PDGFRB, CD274, ATR
Complex 01655: LRRC36, ZNF548
Complex 01662: ARHGEF39, RAPGEF6, RPUSD4, ATAT1, BBS10, ENDOV, ZNRD2, MAP7, MTG1, PIF1
Complex 01664: SERPINB11, LYPD4, ZNG1C
Complex 01665: PPIAL4C, PPIAL4E, PPIAL4G, TIGD5
Complex 01667: SECISBP2L, RACGAP1, SMNDC1, SHCBP1, KIF23, XRCC5, PSG9, PSG3
Complex 01668: FAM81B, PCNT
Complex 01670: CARS1, QTRT2, DOK3
Complex 01671: TATDN1, KYAT1, TPPP3, ABCE1, OPA1
Complex 01677: ANKRD27, TBC1D5, VPS26B, UBLCP1, MTMR10, VPS26A, SNX32, VPS29, VPS35, SNX2, SNX5, SNX6, SNX1
Complex 01681: RUNX1T1, CBFA2T3, CBFA2T2, PRDM14, PRDM6
Complex 01685: COTL1, FDPS, ECI2
Complex 01687: SPICE1, CEP120, ARK2N, PSMB4, HLX
Complex 01690: UBE2A, RAD18, SLF2, SLF1
Complex 01696: SERPINF1, L3MBTL2, MSANTD2, PCGF6, TFDP1, CIZ1, E2F6, MGA
Complex 01698: TBC1D10B, CALU, CZIB, RAF1
Complex 01701: DNTTIP1, SLC7A3, WDFY2, UTP6
Complex 01703: FAM114A1, MAPRE3, KIF18B, WDR45B, GAS2L1, MAPRE1, DST
Complex 01704: NPRL3, HOXB5, HOXC4, LYN
Complex 01706: TP53RK, LAGE3, GSPT2, TPRKB, OSGEP, HYKK, NFYB, GON7
Complex 01708: DYNC2LI1, DYNC2H1, PCYOX1
Complex 01711: MINDY3, EPN2, EPN3, UBB
Complex 01715: ZCCHC8, RBM11, RBM7
Complex 01719: UBE2E3, OTUB1, RNF10
Complex 01724: HEXIM1, HEXIM2, MYCBP, CCNT1, CCNT2, CDK9
Complex 01727: FGF20, FGF9, IWS1
Complex 01730: METTL25, TFEC, MITF, TFEB, TFE3
Complex 01734: APOBEC3C, SPATS2, POLRMT, INPP5K, ASAH1, DIMT1, RIOX1, RPL10, ACE2, AAMP, TBL2, AEN
Complex 01735: CYP2B6, STK39, RELL1, RELT, CRAT
Complex 01736: TRMT10C, VWA5A, JRK
Complex 01744: ACOT13, STX16, VPS45, HDDC3, EHD3, RBSN
Complex 01746: RAPGEF5, HMGCL, COX5B, ANK3, ANK1, CHL1, ANK2, FPGS
Complex 01747: SERPINB6, SERPINB9, TBC1D13, CLEC4A, ITSN1, TBCA, YOD1
Complex 01750: SOWAHC, DIAPH1, DCAF7
Complex 01751: TIPARP, PFDN2, BOLA1